Compound: Petunidin-3-(p-coumaroyl)-rutinoside-5-glucoside
KEGG compound C16295

[Properties]
* Formula: C43H49O23
* Exact mass: 933.2665
* Mol weight: 933.83

[Reactions]
* Delphinidin-3-(p-coumaroyl)-rutinoside-5-glucoside <=> Petunidin-3-(p-coumaroyl)-rutinoside-5-glucoside (R07905, EC 2.1.1.-)
* Petunidin-3-(p-coumaroyl)-rutinoside-5-glucoside <=> Malvidin-3-(p-coumaroyl)-rutinoside-5-glucoside (R07906, EC 2.1.1.-)

[Pathways]
* Anthocyanin biosynthesis (map00942)

[Classification]
* Lipids > PK  Polyketides > PK12 Flavonoids > PK1201 Anthocyanidins
* Phytochemical compounds > Flavonoids > Flavonoids > Anthocyanidins and anthocyanins
* Glycosides > O-glycosides > Anthocyanin glycosides > Glycosylated delphinidin

[Cross-references]
* PubChem: 47205603
* LIPIDMAPS: LMPK12010362
* NIKKAJI: J949.113I
